Ligand: dodecyl-thiophosphate
Type: synthetic organic

Targets:
1. LPA2 receptor [Lpar2] (agonist, partial agonist; pEC50 6.0; mouse; PMID 16033271)
2. LPA3 receptor [Lpar3] (antagonist; pKi 7.9; mouse; PMID 16033271)